CCL5 promotes VEGF-dependent angiogenesis by down-regulating miR-200b through PI3K/Akt signaling pathway in human chondrosarcoma cells
CCL5 promotes VEGF-dependent angiogenesis by down-regulating miR-200b through PI3K/Akt signaling pathway in human chondrosarcoma cells. Guan-Ting Liu, et al. Oncotarget. 2014 Nov;5(21):10718-10731. PMC4279405, Figure 8

CCL5 enhances VEGF-dependent angiogenesis in human chondrosarcoma cells by down-regulating miR-200b through PI3K/Akt signaling pathway.

Automatic matches of the figure's words to Homo sapiens gene names (unchecked): CCL5, VEGFA, VEGFB, PIK3R6, AKT2, VEGFD, PIK3CA, VEGFC, AKT3, PIK3R5, PGF, PIK3CB, PIK3CD, PIK3R4, PIK3CG, PIK3R3, AKT1
